RNA-polymerase II transcription: the preinitiation complex
Homo sapiens pathway, WikiPathways WP5563
Classified as: RNA polymerase II transcription pathway; regulatory pathway

This pathway shows the molecular details about the RNA Polymerase II transcription: the preinitiation complex. These processes are involved in the Tessadori-Bicknell-van Haaften syndrome 3 (TEBINVAD) - for an overview of this syndrome see WP5575.

Interactions (the order is not curated; it follows the arrows of the diagram):
1. THRA binds MED1 (PMID 9653119)
2. THRA binds MED6 (PMID 10198638)
3. THRA binds MED12 (PMID 10198638)
4. THRA binds MED16 (PMID 10198638)
5. Transcription factors (TF) -> Mediator 26-subunit (PMID 25693131)
6. Mediator 26-subunit -> NELF complex (NELFCD:NELFB:NELFE:NELFA complex) (PMID 25693131)
7. Mediator 26-subunit -> Preinitiation complex core (RNA-polymerase II:GTF2F1:GTF2E2:GTF2B:GTF2A1:TBP complex) (inhibited by CDK8-Mediator complex (MED13:CDK8:CCNC:MED12 complex); PMID 33933450)
8. Mediator 26-subunit -> POLR2M (PMID 25693131)
9. NELF complex (NELFCD:NELFB:NELFE:NELFA complex) -| [RNA-polymerase II Transcription Elongation] (PMID 10199401, 12612062)
10. Preinitiation complex core (RNA-polymerase II:GTF2F1:GTF2E2:GTF2B:GTF2A1:TBP complex) -> Mediator 26-subunit (PMID 36201575)
11. Preinitiation complex core (RNA-polymerase II:GTF2F1:GTF2E2:GTF2B:GTF2A1:TBP complex) -> [Eukaryotic transcription initiation] (PMID 35725906)
12. Preinitiation complex core (RNA-polymerase II:GTF2F1:GTF2E2:GTF2B:GTF2A1:TBP complex) -> ERCC3 (PMID 36201575)
13. ERCC3 -> [Eukaryotic transcription initiation] (PMID 30894545)
14. ERCC3 -> [Promoter opening] (PMID 10024882)
15. ERCC3 -> [Promoter escape] (PMID 10024882)
16. Legend [extracellular region] => Binding of complexes/subunits [extracellular region]
17. ELK1 binds MED23 (PMID 40263353)
18. MED23 stimulates [Transcriptional activation] (PMID 40263353)
19. TBP -> [Eukaryotic transcription initiation] (PMID 36201575)
20. TBP -> TFIID Complex
21. TFIID Complex -> TBP (PMID 36201575)
22. TFIID Complex -> TAF 13-subunit (PMID 27007846)
23. TAF 13-subunit -> [Eukaryotic transcription initiation]
24. TAF 13-subunit -> TFIID Complex
25. C-terminus RNA-polymerase II => C-terminus RNA-polymerase II (this step catalyses CTDP1; PMID 22692537)
26. C-terminus RNA-polymerase II => C-terminus RNA-polymerase II (catalysed by ERCC3; PMID 36201575)

Genes and proteins (69): TAF3, TAF9, MED24, NELFCD, POLR2E, POLR2H, ELK1, POLR2B, MED13, POLR2A, POLR2J, POLR2C, NELFB, THRA, POLR2M, POLR2F, CDK8, POLR2K, CCNC, POLR2I, NELFE, MED12, POLR2G, POLR2L, NELFA, MED14, MED28, MED6, MED31, MED4, MED11, MED15, TAF7, MED19, MED21, TAF4, CTDP1, MED25, TAF11, TAF5, MED9, MED20, MED8, MED17, MED1, MED10, TAF10, MED26, TAF12, MED16, TAF6, MED22, ERCC3, MED30, MED29, TAF13, MED7, TAF1, MED18, GTF2F1, GTF2E2, GTF2B, GTF2A1, TBP, POLR2D, TAF8, TAF2, MED23, MED27

Linked pathways: RNA-polymerase II Transcription Elongation; Transcriptional activation; Promoter opening; Promoter escape; Eukaryotic transcription initiation
Diagram labels: Epilepsy or seizure causing genes; Transcription factor
Literature for components:
- GTF2F1: PMID 36201575
- [Eukaryotic transcription initiation]: PMID 3974574
References:
- Visconti R et al. (2012) Fcp1-dependent dephosphorylation is required for M-phase-promoting factor inactivation at mitosis exit. Nat Commun. PMID 22692537
- Ito M et al. (1999) Identity between TRAP and SMCC complexes indicates novel pathways for the function of nuclear receptors and diverse mammalian activators. Mol Cell. PMID 10198638
- Yang X et al. (2020) Exome sequencing improves genetic diagnosis of fetal increased nuchal translucency. Prenat Diagn. PMID 32668055
- Ganapathi M et al. (2019) Recessive Rare Variants in Deoxyhypusine Synthase, an Enzyme Involved in the Synthesis of Hypusine, Are Associated with a Neurodevelopmental Disorder. Am J Hum Genet. PMID 30661771
- Tsunaka Y et al. (2016) Integrated molecular mechanism directing nucleosome reorganization by human FACT. Genes Dev. PMID 26966247
- Sandoz J et al. (2019) Functional interplay between TFIIH and KAT2A regulates higher-order chromatin structure and class II gene expression. Nat Commun. PMID 30894545
- Hacker KE et al. (2016) Structure/Function Analysis of Recurrent Mutations in SETD2 Protein Reveals a Critical and Conserved Role for a SET Domain Residue in Maintaining Protein Stability and Histone H3 Lys-36 Trimethylation. J Biol Chem. PMID 27528607
- Monté D et al. (2025) Structural basis of human Mediator recruitment by the phosphorylated transcription factor Elk-1. Nat Commun. PMID 40263353
- Tirode F et al. (1999) Reconstitution of the transcription factor TFIIH: assignment of functions for the three enzymatic subunits, XPB, XPD, and cdk7. Mol Cell. PMID 10024882
- van Rij MC et al. (2018) Two novel cases expanding the phenotype of SETD2-related overgrowth syndrome. Am J Med Genet A. PMID 29681085
- O'Roak BJ et al. (2012) Multiplex targeted sequencing identifies recurrently mutated genes in autism spectrum disorders. Science. PMID 23160955
- Chen M et al. (2021) Mutation pattern and genotype-phenotype correlations of SETD2 in neurodevelopmental disorders. Eur J Med Genet. PMID 33766796
- Allen BL et al. (2015) The Mediator complex: a central integrator of transcription. Nat Rev Mol Cell Biol. PMID 25693131
- Hanly SM et al. (1985) Identification of promoter elements necessary for transcriptional regulation of a human histone H4 gene in vitro. Mol Cell Biol. PMID 3974574
- O'Roak BJ et al. (2012) Sporadic autism exomes reveal a highly interconnected protein network of de novo mutations. Nature. PMID 22495309
- Richardson RT et al. (2006) Nuclear autoantigenic sperm protein (NASP), a linker histone chaperone that is required for cell proliferation. J Biol Chem. PMID 16728391
- Zhou M et al. (2021) Structural basis of nucleosome dynamics modulation by histone variants H2A.B andÂ H2A.Z.2.2. EMBO J. PMID 33073403
- Liu Y et al. (2021) Cryo-EM structure of SETD2/Set2 methyltransferase bound to a nucleosome containing oncohistone mutations. Cell Discov. PMID 33972509
- Okuwaki M et al. (2010) Functional characterization of human nucleosome assembly protein 1-like proteins as histone chaperones. Genes Cells. PMID 20002496
- Bina R et al. (2020) De novo variants in SUPT16H cause neurodevelopmental disorders associated with corpus callosum abnormalities. J Med Genet. PMID 31924697
- Carvalho S et al. (2013) Histone methyltransferase SETD2 coordinates FACT recruitment with nucleosome dynamics during transcription. Nucleic Acids Res. PMID 23325844
- Goodfellow SJ et al. (2013) Basic mechanisms in RNA polymerase I transcription of the ribosomal RNA genes. Subcell Biochem. PMID 23150253
- Louder RK et al. (2016) Structure of promoter-bound TFIID and model of human pre-initiation complex assembly. Nature. PMID 27007846
- Wu Y et al. (2023) A novel SETD2 variant causing global development delay without overgrowth in a Chinese 3-year-old boy. Front Genet. PMID 37025455
- Richter WF et al. (2022) The Mediator complex as a master regulator of transcription by RNA polymerase II. Nat Rev Mol Cell Biol. PMID 35725906
- Luscan A et al. (2014) Mutations in SETD2 cause a novel overgrowth condition. J Med Genet. PMID 24852293
- Marzin P et al. (2019) SETD2 related overgrowth syndrome: Presentation of four new patients and review of the literature. Am J Med Genet C Semin Med Genet. PMID 31643139
- Meng L et al. (2021) MED27 Variants Cause Developmental Delay, Dystonia, and Cerebellar Hypoplasia. Ann Neurol. PMID 33443317
- Wood CM et al. (2005) High-resolution structure of the native histone octamer. Acta Crystallogr Sect F Struct Biol Cryst Commun. PMID 16511091
- Aldinger KA et al. (2019) Redefining the Etiologic Landscape of Cerebellar Malformations. Am J Hum Genet. PMID 31474318
- Rabin R et al. (2020) Genotype-phenotype correlation at codon 1740 of SETD2. Am J Med Genet A. PMID 32710489
- Osman S et al. (2021) The Cdk8 kinase module regulates interaction of the mediator complex with RNA polymerase II. J Biol Chem. PMID 33933450
- Narita T et al. (2003) Human transcription elongation factor NELF: identification of novel subunits and reconstitution of the functionally active complex. Mol Cell Biol. PMID 12612062
- Yamaguchi Y et al. (1999) NELF, a multisubunit complex containing RD, cooperates with DSIF to repress RNA polymerase II elongation. Cell. PMID 10199401
- Chen X et al. (2022) Structures of +1 nucleosome-bound PIC-Mediator complex. Science. PMID 36201575
- Smol T et al. (2020) Neurodevelopmental phenotype associated with CHD8-SUPT16H duplication. Neurogenetics. PMID 31823155
- Yuan CX et al. (1998) The TRAP220 component of a thyroid hormone receptor- associated protein (TRAP) coactivator complex interacts directly with nuclear receptors in a ligand-dependent fashion. Proc Natl Acad Sci U S A. PMID 9653119
- Machida S et al. (2014) Nap1 stimulates homologous recombination by RAD51 and RAD54 in higher-ordered chromatin containing histone H1. Sci Rep. PMID 24798879
- Lumish HS et al. (2015) Brief Report: SETD2 Mutation in a Child with Autism, Intellectual Disabilities and Epilepsy. J Autism Dev Disord. PMID 26084711